Subunit: ATM
Organism: Homo sapiens

Complexes listed under this subunit:
ATM-NBN complex: NBN x2, ATM x2 [CORUM, Compleat, PDB, SPIKE; PMID 10839544; PDB:7sid]
ATM homodimer complex: ATM x2 [CORUM, PDB; PMID 15790808; PDB:8oxq, PDB:7ni4, PDB:8oxp, PDB:6k9l, PDB:7ni5, PDB:7ni6, PDB:7sic, PDB:5np0]